MNXR191243: Sorbitol-6-phosphate phosphohydrolase

Reaction: D-sorbitol (MNXM736685) + phosphate (MNXM9) = D-mannitol 1-phosphate (MNXM90126) + H2O (WATER)
Mass and charge balanced.
Compounds:
- D-sorbitol (MNXM736685; chebi:17924), C6H14O6, charge 0, SMILES OC[C@@H](O)[C@@H](O)[C@H](O)[C@@H](O)CO
- phosphate (MNXM9; chebi:43474), HO4P, charge -2, SMILES [H]OP(=O)([O-])[O-]
- D-mannitol 1-phosphate (MNXM90126; chebi:61381), C6H13O9P, charge -2, SMILES O=P([O-])([O-])OC[C@@H](O)[C@@H](O)[C@H](O)[C@H](O)CO
- H2O (WATER; mnx:WATER), H2O, charge 0, SMILES [H]O[H]
EC numbers: 3.1.3.50 (sorbitol-6-phosphatase)

The same reaction in each source database:
- ModelSEED rxn02058 (Sorbitol-6-phosphate phosphohydrolase; R02866; sorbitol-6-phosphatase; sorbitol-6-phosphate phosphatase; sorbitol-6-phosphate phosphohydrolase): H2O + D-glucitol 6-phosphate = Phosphate + Sorbitol
- ModelSEED rxn27205 (sorbitol-6-phosphate phosphohydrolase; SORBITOL-6-PHOSPHATASE-RXN.c; Sorbitol-6-phosphate phosphohydrolase; sorbitol-6-phosphatase; sorbitol-6-phosphate phosphatase): H2O + D-glucitol 6-phosphate = Phosphate + Sorbitol
